Toluene degradation in Geobacter metallireducens (strain ATCC 53774 / DSM 7210 / GS-15)

Class: Xenobiotic degradation

Member: Benzoylsuccinyl-CoA thiolase subunit BbsA, gene bbsA (Gmet_1528), UniProt Q39VG2, EC 2.3.1.310
  (S)-2-benzoylsuccinyl-CoA + CoA => benzoyl-CoA + succinyl-CoA [RHEA:74147] PMID:35313080
  Evidence for the pathway: experimental (PMID:35313080)
Member: Benzoylsuccinyl-CoA thiolase subunit BbsB, gene bbsB (Gmet_1529), UniProt Q39VG1, EC 2.3.1.310
  (S)-2-benzoylsuccinyl-CoA + CoA => benzoyl-CoA + succinyl-CoA [RHEA:74147] PMID:35313080
  Function: Component of the BbsAB thiolase complex, which catalyzes the thiolytic cleavage of (S)-2-benzoylsuccinyl-CoA to succinyl-CoA and benzoyl-CoA, the final step of anaerobic toluene metabolism.
  Evidence for the pathway: experimental (PMID:35313080)
